Reaction: L-Tyrosine <-> NH3 + 4-Coumarate (SABIO-RK)
Pathways: Biosynthesis of secondary metabolites; Metabolic pathways; Phenylpropanoid biosynthesis; Tyrosine metabolism
KEGG Reaction: R00737
MetaNetX Reaction: MNXR106661
Rhea Reaction: 24908
MetaCyc Reaction: RXN-9697

Arabidopsis thaliana: tyrosine ammonia-lyase (EC 4.3.1.23), PAL1 (P35510). Source: Discovery of a substrate selectivity switch in tyrosine ammonia-lyase, a member of the aromatic amino acid lyase family (PMID 17185227).
  L-Tyrosine => 4-Coumarate + NH3
  L-Tyrosine => NH3 + 4-Coumarate; rate law Michaelis-Menten; recombinant; pH 9, 37 °C; Km(L-Tyrosine) 0.001049 ± 6.72e-05 M, kcat/Km(L-Tyrosine) 80 M^-1 s^-1, kcat 0.084 ± 0.0038 s^-1, concentration(unknown compound) 0.01 to 0.025 mg/ml, concentration(L-Tyrosine) 5e-06 to 0.005 M
Arabidopsis thaliana: phenylalanine ammonia-lyase (EC 4.3.1.24), PAL1 (P35510). Source: The Arabidopsis phenylalanine ammonia lyase gene family: kinetic characterization of the four PAL isoforms (PMID 15276452).
  L-Tyrosine => NH3 + 4-Coumarate
  values for wildtype AtPAL1, pH 8.4, 37.0 °C: kcat/Km(L-Tyrosine) 75 M^-1 s^-1
  values for wildtype AtPAL2, pH 8.4, 37.0 °C: kcat/Km(L-Tyrosine) 40 M^-1 s^-1
  values for wildtype AtPAL4, pH 8.4, 37.0 °C: kcat/Km(L-Tyrosine) 44 M^-1 s^-1
Arabidopsis thaliana: phenylalanine ammonia-lyase (EC 4.3.1.24), PAL2 (P45724). Source: The Arabidopsis phenylalanine ammonia lyase gene family: kinetic characterization of the four PAL isoforms (PMID 15276452).
  L-Tyrosine => 4-Coumarate + NH3; tissue seedling
  values for wildtype AtPAL1, pH 8.4, 37.0 °C: kcat/Km(L-Tyrosine) 75 M^-1 s^-1
  values for wildtype AtPAL2, pH 8.4, 37.0 °C: kcat/Km(L-Tyrosine) 40 M^-1 s^-1
  values for wildtype AtPAL4, pH 8.4, 37.0 °C: kcat/Km(L-Tyrosine) 44 M^-1 s^-1
Arabidopsis thaliana: phenylalanine ammonia-lyase (EC 4.3.1.24), PAL4 (Q9SS45). Source: The Arabidopsis phenylalanine ammonia lyase gene family: kinetic characterization of the four PAL isoforms (PMID 15276452).
  L-Tyrosine => 4-Coumarate + NH3; tissue seedling
  values for wildtype AtPAL1, pH 8.4, 37.0 °C: kcat/Km(L-Tyrosine) 75 M^-1 s^-1
  values for wildtype AtPAL2, pH 8.4, 37.0 °C: kcat/Km(L-Tyrosine) 40 M^-1 s^-1
  values for wildtype AtPAL4, pH 8.4, 37.0 °C: kcat/Km(L-Tyrosine) 44 M^-1 s^-1
Chondromyces crocatus: tyrosine ammonia-lyase (EC 4.3.1.23), cmdF (Q0VZ68). Source: Discovery of additional members of the tyrosine aminomutase enzyme family and the mutational analysis of CmdF (PMID 19222035).
  L-Tyrosine => 4-Coumarate + NH3; rate law Michaelis-Menten; recombinant; pH 8.8, 30 °C; kcat 0.0005 ± 5e-05 s^-1, concentration(L-Tyrosine) 5e-05 to 0.0018 M, Km(L-Tyrosine) 0.000377 ± 5.3e-05 M
  L-Tyrosine => NH3 + 4-Coumarate
Cupriavidus metallidurans: tyrosine ammonia-lyase (EC 4.3.1.23), Rmet_0231 (Q1LRV9). Source: Discovery of additional members of the tyrosine aminomutase enzyme family and the mutational analysis of CmdF (PMID 19222035).
  L-Tyrosine => 4-Coumarate + NH3; rate law Michaelis-Menten; recombinant; pH 8.8, 30 °C; concentration(L-Tyrosine) 5e-05 to 0.0018 M, kcat 0.011 ± 0.001 s^-1, Km(L-Tyrosine) 0.000348 ± 3.8e-05 M
Petroselinum crispum: phenylalanine ammonia-lyase (EC 4.3.1.24).
  L-Tyrosine => 4-Coumarate + NH3; recombinant; pH 8.8, 40 °C; Km(L-Tyrosine) 0.0025 ± 0.0003 M
  L-Tyrosine => 4-Coumarate + NH3; recombinant; pH 8.8, 40 °C; Km(L-Tyrosine) 0.0023 ± 0.0002 M
  L-Tyrosine => 4-Coumarate + NH3; recombinant; pH 8.8, 40 °C; Km(L-Tyrosine) 0.0078 ± 0.0012 M
  L-Tyrosine => 4-Coumarate + NH3; recombinant; pH 8.8, 40 °C; Km(L-Tyrosine) 0.0026 ± 0.0003 M
  L-Tyrosine => NH3 + 4-Coumarate; recombinant; pH 8.8, 30 °C; kcat 0.3 s^-1
Rhodobacter capsulatus: tyrosine ammonia-lyase (EC 4.3.1.23). Source: Identification, characterization and functional expression of a tyrosine ammonia-lyase and its mutants from the photosynthetic bacterium Rhodobacter sphaeroides (PMID 17602252).
  L-Tyrosine => NH3 + 4-Coumarate; recombinant; pH 8.5, 25 °C; Km(L-Tyrosine) 0.00016 M, kcat/Km(L-Tyrosine) 375 M^-1 s^-1, concentration(L-Tyrosine) 1e-05 to 0.01 M, kcat 0.06 s^-1
Rhodobacter sphaeroides: tyrosine ammonia-lyase (EC 4.3.1.23).
  L-Tyrosine => 4-Coumarate + NH3; rate law Michaelis-Menten; recombinant; pH 8.5, 37 °C; Km(L-Tyrosine) 7.42e-05 M, kcat 4.32 s^-1, concentration(L-Tyrosine) 1e-05 to 0.0024 M, kcat/Km(L-Tyrosine) 5.8e+04 M^-1 s^-1, concentration(unknown compound) 0.015 mg/ml
Rhodobacter sphaeroides: tyrosine ammonia-lyase (EC 4.3.1.23), hutH (Q3IWB0). Source: Discovery of a substrate selectivity switch in tyrosine ammonia-lyase, a member of the aromatic amino acid lyase family (PMID 17185227).
  L-Tyrosine => 4-Coumarate + NH3; rate law Michaelis-Menten; recombinant; pH 9, 37 °C; concentration(unknown compound) 0.01 to 0.025 mg/ml, concentration(L-Tyrosine) 5e-06 to 0.005 M, kcat/Km(L-Tyrosine) 1.1e+05 M^-1 s^-1, kcat 3.4 ± 0.15 s^-1, Km(L-Tyrosine) 3.14e-05 ± 8.8e-06 M
  L-Tyrosine => 4-Coumarate + NH3
Rhodobacter sphaeroides: tyrosine ammonia-lyase (EC 4.3.1.23), hutH (Q3IWB0). Source: Identification, characterization and functional expression of a tyrosine ammonia-lyase and its mutants from the photosynthetic bacterium Rhodobacter sphaeroides (PMID 17602252).
  L-Tyrosine => 4-Coumarate + NH3; recombinant; pH 8.5, 25 °C; Km(L-Tyrosine) 6e-05 M, kcat 0.02 s^-1, kcat/Km(L-Tyrosine) 333 M^-1 s^-1, concentration(L-Tyrosine) 1e-05 to 0.01 M
  L-Tyrosine => 4-Coumarate + NH3; rate law Competitive product inhibition; recombinant; pH 8.5, 25 °C; Ki(4-Coumarate) 1.3e-06 M
Rhodotorula glutinis: phenylalanine ammonia-lyase (EC 4.3.1.24), PAL (Q2VMT1). Source: Yeast phenylalanine ammonia-lyase. Purification, properties, and the identification of catalytically essential dehydroalanine (PMID 5102931).
  L-Tyrosine => NH3 + 4-Coumarate; rate law Michaelis-Menten; pH 8.5, 30 °C; Km(L-Tyrosine) 0.00015 M, Vmax 1.117e-05 mol s^-1 g^-1
Streptomyces globisporus: tyrosine ammonia-lyase (EC 4.3.1.23), Q8GMG0. Source: Kinetic analysis of the 4-methylideneimidazole-5-one-containing tyrosine aminomutase in enediyne antitumor antibiotic C-1027 biosynthesis (PMID 14580219).
  L-Tyrosine => 4-Coumarate + NH3; rate law Michaelis-Menten; recombinant; 25 °C; concentration(unknown compound) 0.25 mg/ml, Km(L-Tyrosine) 2.3e-05 ± 9e-07 M, kcat 0.0012 ± 0.0001 s^-1, kcat/Km(L-Tyrosine) 50 ± 5 M^-1 s^-1, concentration(L-Tyrosine) 0 to 0.0002 M
Zea mays: phenylalanine/tyrosine ammonia-lyase (EC 4.3.1.25), PAL1 (Q8VXG7). Source: Maize phenylalanine ammonia-lyase has tyrosine ammonia-lyase activity (PMID 9008393).
  L-Tyrosine => 4-Coumarate + NH3; recombinant; pH 7.7, 40 °C; kcat 0.94 ± 0.19 s^-1, concentration(L-Tyrosine) 0 to 0.0019 M, Km(L-Tyrosine) 4.1e-05 ± 2e-06 M, kcat/Km(L-Tyrosine) 2.3e+04 M^-1 s^-1
  L-Tyrosine => NH3 + 4-Coumarate; recombinant; pH 8.7, 40 °C; concentration(L-Tyrosine) 0 to 0.0019 M, kcat 0.92 ± 0.22 s^-1, kcat/Km(L-Tyrosine) 4.8e+04 M^-1 s^-1, Km(L-Tyrosine) 1.9e-05 ± 1e-06 M